deoxyfrenolicin
Homo sapiens, Comparative Toxicogenomics Database, MeSH C004673

Effects on cell and tissue processes:
- deoxyfrenolicin results in increased positive regulation of cell death, in A549 Cells (PMID 23944931)
